MNXR164636: reaction in the MetaNetX namespace

Reaction: S-adenosyl-L-homocysteine + H(+) + (S)-isococlaurine = S-adenosyl-L-methionine + (S)-norcoclaurine
Mass and charge balanced.
Compounds:
- S-adenosyl-L-homocysteine (MNXM1102167; chebi:57856), C14H20N6O5S, charge 0, SMILES NC1=NC=NC2=C1N=CN2[C@@H]1O[C@H](CSCC[C@H]([NH3+])C(=O)[O-])[C@@H](O)[C@H]1O
- H(+) (MNXM1; mnx:PROTON), H, charge 1, SMILES [H+]
- (S)-isococlaurine (MNXM819220; metacycM:CPD-21767), C17H20NO3, charge 1, SMILES COC1=C(O)C=C2CC[NH2+][C@@H](CC3=CC=C(O)C=C3)C2=C1
- S-adenosyl-L-methionine (MNXM1363767; chebi:59789), C15H23N6O5S, charge 1, SMILES C[S+](CC[C@H]([NH3+])C(=O)[O-])C[C@H]1O[C@@H](N2C=NC3=C2N=CN=C3N)[C@H](O)[C@@H]1O
- (S)-norcoclaurine (MNXM1371122; chebi:58253), C16H18NO3, charge 1, SMILES OC1=CC=C(C[C@@H]2[NH2+]CCC3=C2C=C(O)C(O)=C3)C=C1
EC numbers: 2.1.1

The same reaction in each source database:
- MetaCyc RXN-20170: S-adenosyl-L-methionine + (S)-norcoclaurine => S-adenosyl-L-homocysteine + (S)-isococlaurine + H+
